Pathway figure: Neurosteroid pathway for the phenotypic effects of maternal steroids
Paper: Maternally derived hormones, neurosteroids and the development of behaviour. James C. Mouton, et al. Proc Biol Sci. 2021 Jan 27;288(1943):20202467. PMC7893274, Figure 1
Automatic matches of the figure's words to Homo sapiens gene names (unchecked): MAP2, CLIP1

Caption: A neurosteroid pathway for the phenotypic effects of maternal steroids. (a) Many maternal steroids are converted into neurosteroid metabolites that do not bind with classical receptors. (b) However, these neurosteroid metabolites can bind with neurotransmitter receptors and microtubule-associated proteins and modulate their activity. (c) Variation in the activity of developing neural circuits can, for example, (i) alter neuron outgrowth, (ii) influence the response of growing neurites to chemical guidance cues, and (iii) promote or inhibit axon branching depending on the developmental stage. Modulation of these key neural processes via maternally derived neurosteroids may underlie effects of maternal steroids on long-term variation in behaviour by shaping the size or connectivity of neural circuits in different brain regions. Panel (c) is adapted from [] © 2012 The Authors. European Journal of Neuroscience © 2012 Federation of European Neuroscience Societies and Blackwell Publishing Ltd.
